Methotrexate - effect of drug on gene transcription

Organism: Plasmodium falciparum 3D7
Source: Malaria Parasite Metabolic Pathways (MPMP)

Roles in the map and the genes that fill them:
- PF3D7_1208000: ribosomal protein L29, apicoplast, putative
- PF3D7_1039100
- PF3D7_0200900
- PF3D7_1101200: rifin
- PF3D7_1400700: stevor PIR protein
- PF3D7_1100500
- PF3D7_1235200: V-type K+-independent H+-translocating inorganic pyrophosphatase, VP2
- PF3D7_0101400: exported protein family 1, pseudogene
- PF3D7_1370500
- PF3D7_0617600: PIR protein stevor
- PF3D7_0402700
- PF3D7_1252500: Plasmodium exported protein, unknown function
- PF3D7_1114300
- PF3D7_0413300: rifin
- PF3D7_1479200: Plasmodium exported protein (PHISTa), unknown function
- PF3D7_0600400
- PF3D7_1150300: rifin
- PF3D7_0400800: PIR protein stevor
- PF3D7_1040500: rifin
- PF3D7_1371500: probable protein, unknown function
- PF3D7_0203100: protein kinase, putative
- PF3D7_0927500: dynein light chain, putative
- PF3D7_1476400
- PF3D7_0631900: stevor PIR protein
- PF3D7_0115400: stevor PIR protein
- PF3D7_1134500: alpha/beta hydrolase, putative
- PF3D7_0628100: hect domain-containing protein 1, putative
- PF3D7_0221500
- PF3D7_1040200: PIR protein stevor
- PF3D7_0221600: Plasmodium exported protein, unknown function, pseudogene
- PF3D7_1148600
- PF3D7_0100800
- PF3D7_0712400
- PF3D7_0514400
- PF3D7_1000400: rifin PIR protein
- PF3D7_0701600: Pfmc-2TM Maurer's cleft two transmembrane protein
- PF3D7_0412900
- PF3D7_1253500: Plasmodium exported protein, unknown function
- PF3D7_0712500
- PF3D7_1476900
- PF3D7_0700400
- PF3D7_1041000
- PF3D7_0412300
- PF3D7_1240300: erythrocyte membrane protein 1, PfEMP1
- PF3D7_1301100
- PF3D7_0100400
- PF3D7_1475000: mediator of RNA polymerase ii transcription subunit 31, putative
- PF3D7_0401200: rifin
- PF3D7_0320000
- PF3D7_1122100: GPI transamidase component GPI16, putative
- PF3D7_0936100
- PF3D7_0400300
- PF3D7_0222100
- PF3D7_0513400: GTP-binding protein yiha1, yiha1
- PF3D7_1039700: Pfmc-2TM Maurer's cleft two transmembrane protein
- PF3D7_1137100: ribosomal protein s9, mitochondrial, putative
- PF3D7_1253600
- PF3D7_0100500
- PF3D7_0500700
- PF3D7_0531900
- PF3D7_0713100: Pfmc-2TM Maurer's cleft two transmembrane protein
- PF3D7_0413100: erythrocyte membrane protein 1, PfEMP1
- PF3D7_0732000: PIR protein stevor
- PF3D7_1116200: pyridoxine biosynthesis protein PDX2
- PF3D7_1479700: rifin PIR protein
- PF3D7_1245700
- PF3D7_0700300
- PF3D7_0931200: selenoprotein
- PF3D7_1254900: Plasmodium exported protein, unknown function, fragment
- PF3D7_1253900
- PF3D7_0425300
- PF3D7_1100400: rifin
- PF3D7_1254500: rifin
- PF3D7_1127000: protein phosphatase, putative
- PF3D7_1009700: tubulin--tyrosine ligase, putative
- PF3D7_0510300: stripes inner membrane complex protein, putative
- PF3D7_1337600
- PF3D7_1400500: rifin PIR protein
- PF3D7_1315100: serine/threonine protein kinase PK9
- PF3D7_1135000: PQ-loop repeat-containing protein
- PF3D7_1252200: chitinase
- PF3D7_0417100: mRNA-binding protein PUF2
- PF3D7_1026900: biotin-protein ligase 1
- PF3D7_1361400
- PF3D7_1401700: conserved plasmodium protein, unknown function
- PF3D7_0212600
- PF3D7_1010500: ankyrin-repeat protein, putative
- PF3D7_1349100: nucleoside diphosphate hydrolase, putative
- PF3D7_1357300: dynein light chain, putative
- PF3D7_0813800: GDP-mannose 4,6-dehydratase
- PF3D7_0605400
- PF3D7_0303900: phosphatidylethanolamine-binding protein, putative
- PF3D7_1004100: conserved plasmodium protein, unknown function
- PF3D7_0507500: subtilisin-like protease 1
- PF3D7_0607100: MYND finger protein, putative
- PF3D7_1352900
- PF3D7_1477200: Plasmodium exported protein (hyp15), unknown function
- PF3D7_0819400: perforin-like protein 4
- PF3D7_1208200: cysteine repeat modular protein 3
- PF3D7_0823400: alpha/beta hydrolase, putative
- PF3D7_1219200
- PF3D7_0933800: tubulin delta chain, putative
- PF3D7_1100600
- PF3D7_1253800: Plasmodium exported protein (PHISTa), unknown function
- PF3D7_1236600: p25-alpha family protein, putative
- PF3D7_1347000: WD repeat-containing protein 92, putative
- PF3D7_0919500: major facilitator superfamily domain-containing protein, MFS3
- PF3D7_0507200: subtilisin-like protease 3
- PF3D7_0818100: zinc finger protein, putative
- PF3D7_0627200: myosin light chain, putative
- PF3D7_0700600
- PF3D7_0209600
- PF3D7_0409900
- PF3D7_1355400
- PF3D7_0906400
- PF3D7_1339000: conserved plasmodium protein, unknown function
- PF3D7_0631400: Pfmc-2TM Maurer's cleft two transmembrane protein
- PF3D7_1006100: CCR4-NOT transcription complex subunit 5, putative
- PF3D7_1121400: WD repeat-containing protein, putative
- PF3D7_0812300: sporozoite surface protein 3, putative
- PF3D7_0812900: conserved plasmodium protein, unknown function
- PF3D7_0801400: conserved plasmodium protein, unknown function
- PF3D7_0403000
- PF3D7_1460000: biotin-protein ligase 2
- PF3D7_1370100

Category: Drug > Mode of action
